Glycolytic pathway and moonlighting actions of bacterial glycolytic proteins
Bacterial Virulence in the Moonlight: Multitasking Bacterial Moonlighting Proteins Are Virulence Determinants in Infectious Disease  . Brian Henderson, et al. Infect Immun. 2011 Sep;79(9):3476-3491. PMC3165470, F1

The glycolytic pathway and moonlighting actions of bacterial glycolytic proteins. HK, hexokinase; PGI, phosphoglucose isomerase; PFK, phosphofructokinase; TPI, triose phosphate isomerase; GAPDH, glyceraldehyde 3-phosphate dehydrogenase; PGK, phosphoglycerate kinase; PGM, phosphoglycerate mutase; ENO, enolase; PK, pyruvate kinase.
